HAP43 regulon (part 1 of 2)
Candida albicans SC5314, YEASTRACT+

Systematic name: C1_11210C_A
Product: Hap43p
Targets: 3943 genes: 2 with DNA binding evidence, 3943 with expression evidence, 2 with both
Sign: positive means that the factor raises the gene's expression

ChIP (direct evidence; PMID 30068562). Strain SN152. Condition: Iron starvation for 5h. Genes bound (2):
ACO1, CYC1

ChIP (direct evidence; PMID 33933457). Strain SC5314. Condition: SC-LIM medium with BPS (iron depletion). Genes bound (2):
ACO1, CYC1

ChIP (direct evidence; PMID 33933457). Strain SC5314. Condition: SC-LIM medium with BPS plus FAS. Genes bound (1):
ACO1

RT-PCR - wt vs TF mutant (indirect evidence; PMID 21131439). Strain SC5314. Condition: YPD + 400 ?M BPS at 30oC. Genes negatively regulated (9):
ACO1, ATM1, CCP1, CYC1, ISA1, ISU1, SDH2, YAH1, YHB1

RT-PCR - wt vs TF mutant (indirect evidence; PMID 21592964). Strain SC5314. Condition: Iron depletion. Genes negatively regulated (6):
ACO1, COX5, HAP2, HAP3, HAP5, SFU1

RT-PCR - wt vs TF mutant (indirect evidence; PMID 21592964). Strain SC5314. Condition: Iron depletion. Genes positively regulated (5):
FET3, FRP1, FTR1, HMX1, SIT1

RT-PCR - wt vs TF mutant (indirect evidence; PMID 21592964). Strain SC5314. Condition: Iron repletion (100uM FeCl3). Genes positively regulated (3):
FET3, FRP1, HMX1

RT-PCR - wt vs TF mutant (indirect evidence; PMID 23543673). Strain SC5314. Condition: low-nitrogen medium. Genes negatively regulated (3):
HAP3, MEP2, SAP2

Northern blot - wt vs TF mutant (indirect evidence; PMID 28122000). Strain SC5314. Condition: Low iron (YPD + BPS). Genes negatively regulated (1):
CAT1

RT-PCR - wt vs TF mutant (indirect evidence; PMID 29250054). Strain SC5314. Condition: SD (0.69% yeast nitrogen base without iron, 2% glucose, Bathophenanthrolinedisulfonic acid disodium salt (BPS) 0.5 mM). Genes positively regulated (4):
CCC1, HMX1, PGA7, RBT5

RT-PCR - wt vs TF mutant (indirect evidence; PMID 29250054). Strain BWP17. Condition: Iron excess (20 mM FeCl3). Genes positively regulated (1):
CCC1

RT-PCR - wt vs TF mutant (indirect evidence; PMID 29250054). Strain BWP17. Condition: Iron starvation for 4h. Genes positively regulated (3):
HMX1, PGA7, RBT5

RT-PCR - wt vs TF mutant (indirect evidence; PMID 30068562). Strain SN152. Condition: Iron excess for 5h. Genes negatively regulated (2):
ACO1, CYC1

RT-PCR - wt vs TF mutant (indirect evidence; PMID 30068562). Strain SN152. Condition: Iron excess for 5h. Genes positively regulated (1):
FRP1

Microarray analysis - wt vs TF mutant (indirect evidence; PMID 21592964). Strain SC5314. Condition: Iron depletion. Genes positively regulated (187):
ABP140, ACB1, AFG1, AHP1, ANB1, ARC19, ARO9, ASR1, ATP7, BMS1, BMT3, C1_02330C_A, C1_02450C_A, C1_04040C_A, C1_04120C_A, C1_04150C_A, C1_04180W_A, C1_05540C_A, C1_05830W_A, C1_07790C_A, C1_07950C_A, C1_08440C_A, C1_08770W_A, C1_09040C_A, C1_09330W_A,
C1_09340C_A, C1_10340W_A, C1_10580C_A, C1_10970W_A, C1_11000C_A, C1_11910W_A, C1_12370W_A, C1_13130C_A, C1_13820C_A, C2_00410C_A, C2_02190C_A, C2_02540W_A, C2_04080W_A, C2_04120C_A, C2_05160C_A, C2_08090W_A, C2_08180C_A, C3_01150C_A, C3_02040C_A, C3_02350W_A, C3_04510W_A, C3_04840C_A, C3_05160C_A, C3_06390W_A, C3_06750W_A,
C3_06760W_A, C3_07070C_A, C4_00940W_A, C4_01500W_A, C4_02260C_A, C4_05330C_A, C4_05730W_A, C4_06210C_A, C5_00310C_A, C5_03950W_A, C6_01040C_A, C6_01890C_A, C6_02350C_A, C6_03800C_A, C7_01030C_A, CDC54, CFL5, CHO2, CHR1, COI1, CPA2, CR_00460C_A, CR_01260W_A, CR_03940W_A, CR_04750W_A,
CR_04820W_A, SPC97, CR_07030C_A, CR_07920W_A, CR_08480C_A, CR_09100C_A, CR_09740W_A, CR_09800C_A, CSA1, CSA2, CSI2, CWH8, DBP3, DBP7, DIM1, DOT4, ENO1, ENP2, ERB1, ERG251, FAS1, FRP1, FTR1, GFA1, GLX3,
GPH1, GRP2, GUK1, HAP3, HAP43, HGT10, HHF1, HHF22, HHT2, HMX1, HTA2, IMG2, IMP4, JIP5, KTI12, MAK16, MP65, MRS4, MRT4, NAN1, NHP6A, NIP7, NOC2, NOC4, NOG1,
NOG2, NOP13, NOP14, NOP15, NOP4, NOP6, NSA2, PGA56, PGA57, PGA7, PHO84, PHR2, PIL1, PRI2, PST1, PZF1, RBE1, RBR1, RBT5, REI1, RIB4, RLP24, RNR1, RNR21, RPA190,
RPC19, RPF2, RPL11, RPL12, RPL16A, RPL17B, RPL20B, RPL23A, RPL24A, RPL25, RPL3, RPL35, RPL39, RPL7, RPL9B, RPS17B, RPS21B, RPS3, RRP15, RRS1, SAP2, SAP7, SAS10, SDA1, SEN2,
SIT1, SMD2, SNG4, SOD4, SPA2, TDH3, TRX1, UBI3, UTP21, WH11, XOG1, YVH1

Microarray analysis - wt vs TF mutant (indirect evidence; PMID 21592964). Strain SC5314. Condition: Iron depletion. Genes negatively regulated (508):
ACO1, ACP12, ADH5, AHA1, ALS9, ANT1, AOX1, AOX2, APA2, ARE2, ARO8, ARR3, ATC1, ATG15, ATO2, BIO2, BNA4, BRG1, BUL4, C1_00330C_A, C1_00420W_A, C1_00460W_A, C1_00510W_A, C1_00530C_A, C1_00830W_A,
C1_01010W_A, C1_01190C_A, C1_01220C_A, C1_01710W_A, C1_01840C_A, C1_02020W_A, C1_02030C_A, C1_02490C_A, C1_02650W_A, C1_02890C_A, C1_02940C_A, C1_03270W_A, C1_03280W_A, C1_03750W_A, C1_03940W_A, C1_03950C_A, C1_04780C_A, C1_05160C_A, C1_05270C_A, C1_05490C_A, C1_05670W_A, C1_05900W_A, QCR10, C1_06560W_A, C1_06840C_A,
C1_07160C_A, C1_07650W_A, C1_07840W_A, NUO4, C1_08240C_A, C1_08340C_A, C1_08470W_A, C1_08490W_A, C1_08520C_A, C1_08610C_A, C1_08760W_A, C1_08780W_A, C1_08800W_A, C1_09020W_A, C1_09650W_A, C1_10090C_A, C1_10170W_A, C1_10360C_A, C1_10470W_A, C1_10560C_A, C1_11010C_A, C1_11080W_A, C1_11320C_A, C1_11620W_A, C1_11850W_A,
C1_12090C_A, C1_12180C_A, APL1, C1_14190C_A, C1_14270W_A, C1_14430C_A, C1_14470W_A, C2_00110W_A, C2_00190C_A, C2_00270C_A, C2_00400C_A, C2_00420W_A, C2_00510W_A, C2_00600C_A, C2_00700W_A, C2_00760C_A, C2_00770W_A, C2_01630W_A, C2_01660C_A, C2_01690W_A, C2_01870C_A, C2_02040W_A, C2_02650C_A, C2_03150C_A, C2_03460C_A,
C2_03530W_A, SMX2, C2_04100W_A, C2_04160W_A, C2_04450W_A, C2_05130W_A, C2_05590C_A, C2_05820W_A, C2_05860C_A, PPX1, C2_06890C_A, HSH49, C2_07190C_A, C2_07270W_A, C2_07410W_A, C2_07540W_A, C2_07580W_A, C2_08260W_A, C2_08390W_A, C2_08650W_A, C2_08850C_A, FPK1, C2_09510C_A, C2_09590C_A, C2_09630C_A,
C2_09710C_A, C2_09810C_A, C2_09870W_A, C2_09980W_A, C2_10320C_A, C2_10330C_A, C3_00130C_A, C3_00340W_A, C3_00360W_A, C3_00390W_A, C3_00620C_A, C3_00940W_A, C3_01610W_A, C3_01790C_A, C3_01900C_A, C3_02190C_A, C3_02290W_A, C3_02620C_A, C3_02850C_A, C3_02880W_A, C3_03560W_A, PHB12, C3_03830W_A, QCR6, C3_04420W_A,
C3_04800C_A, NUS1, C3_05090C_A, C3_05360C_A, C3_05450C_A, C3_06140W_A, C3_06490W_A, C3_06860C_A, C3_06920W_A, C3_07430W_A, C3_07850W_A, C4_00060W_A, C4_00080C_A, MMM1, C4_00590C_A, C4_00680W_A, C4_01760W_A, C4_01800W_A, C4_01860C_A, C4_02110W_A, C4_02740W_A, DNF3, C4_03160C_A, C4_03200C_A, C4_03400W_A,
C4_03410W_A, C4_03560W_A, C4_04120C_A, C4_04330C_A, C4_04350W_A, C4_04360W_A, C4_04990C_A, C4_05900C_A, C4_05970W_A, C4_06710W_A, C5_00350C_A, C5_00390C_A, C5_01890W_A, C5_02040W_A, OPY1, C5_02690W_A, C5_03510C_A, C5_03650C_A, C5_03770C_A, C5_04050W_A, C5_04300C_A, C5_04360C_A, C5_05200C_A, COR1, C6_00180C_A,
C6_00190W_A, NUO3, C6_00390W_A, C6_00810C_A, C6_00900C_A, AIP5, C6_00920W_A, C6_00980C_A, C6_01400W_A, C6_01420C_A, C6_01870C_A, C6_01980C_A, C6_02020C_A, CMI1, C6_02300C_A, C6_02460C_A, C6_02580W_A, C6_02740W_A, C6_03000C_A, C6_04150W_A, C6_04250W_A, C6_04550C_A, C7_00240W_A, C7_01430C_A, C7_01650W_A,
C7_01690W_A, C7_01700W_A, MCP1, C7_03240W_A, C7_03470W_A, C7_03580C_A, C7_03640C_A, C7_03980W_A, C7_04150W_A, C7_04160W_A, C7_04320W_A, CAF16, CAN2, CAN3, CAT1, CCC1, CCP1, CCS1, CFL4, CIRT4B, CMK1, COQ4, COQ5, COX11, COX15,
COX17, COX4, COX5, CRG1, CRK1, CR_00090C_A, CR_00130C_A, CR_00490W_A, CR_01810C_A, BIO4, BIO3, CR_02300C_A, CR_02620C_A, CR_02880W_A, DOM34, CR_03120W_A, CR_03250C_A, CR_03260W_A, VHT1, CR_03330W_A, CR_03440W_A, CR_03740C_A, CR_03870W_A, CR_04280C_A, CR_05210W_A,
CR_05440W_A, CR_05450C_A, CR_05480W_A, MDM36, CR_05970C_A, HRD1, CR_07190W_A, CR_08040W_A, CR_08130W_A, CR_08290W_A, CR_08300C_A, CR_08400C_A, CR_08420W_A, UBC9, CR_08610W_A, CR_08650C_A, CR_08920W_A, CR_09620C_A, CR_10130W_A, CR_10200W_A, VPS3, CR_10760C_A, CSO99, CSP2, CST5,
CTA26, CTA4, CUP2, CYB2, CYC1, CYC3, CYT1, DAL5, DAP1, DFG5, DLD1, DRE2, DTD2, DUG3, DUR1,2, EAF6, EAP1, EBP1, ECM15, ECM17, ECM3, EHD3, ERG11, ERV1, EXG2,
FESUR1, FGR17, FGR23, FGR32, FGR38, FGR51, FPG1, FTR2, FUR1, GAL1, GDS1, GEF2, GIT2, GIT4, GLO2, GLT1, GOR1, GWT1, HAK1, HAL22, HAP41, HEM1, HEM13, HEM14, HEM3,
HEM4, HGT5, BIO5, HRK1, HSP21, HSP60, HYR1, IDP2, IFF11, IFF4, IFF6, IFM3, IFU5, ILV3, IML2, IMP1, IRO1, ISA1, KGD1, KGD2, KIS1, LAB5, LAG1, LEU1, LEU5,
LPD1, LYS12, LYS21, LYS4, MAE1, MAS1, MCI4, MDH1-3, MED9, MET1, MET16, MET2, MET28, MIA40, MIG1, MNN14, MPT5, MRPL8, MRR2, MSF1, MSO1, MSW1, MUQ1, MVB12, NAT2,
NAT5, NCE4, NDH51, NPR1, NTG1, NTH1, NUC2, NUO2, OFR1, OPT2, OPT3, OPT4, OPT7, OPT8, ORM1, OSM2, OYE23, PCK1, PDX3, PEX12, PEX13, PEX19, PEX4, PEX5, PEX6,
PEX7, PGA10, PGA13, PGA26, PGA37, PGA52, PHA2, PHB1, PHO13, PMT6, POL3, POT1, POT1-2, PRD1, PRM1, PRN2, PRN3, PRO1, PSA2, QCR2, QCR7, QCR8, QDR1, QDR3, RAD18,
RAD32, RAM1, REG1, RIM13, RIP1, RNR22, RPT1, RSN1, RTA4, SAM4, SBA1, SCO1, SCS7, SDH12, SDH2, SEC12, SEC2, SEC6, SFU1, SIW14, SLD1, SMF3, SMI1, SOD2, SOD3,
SOD6, SRP101, SSU1, SSY1, STB5, STF2, TEA1, TES15, TIM13, TIM17, TIM21, TLO4, TLO9, TPS1, TPS2, TRS20, UBA4, UCF1, VPS22, XKS1, YAH1, YDC1, YFH1, YHB1, YHB4,
YHM1, YKU80, YPT53, ZCF2, ZCF24, ZCF29, ZCF3, ZCF32

Microarray analysis - WT vs TF Deletion (indirect evidence; PMID 21843869). Strain SN250. Condition: Cells were inoculated into YPD (OD600=10⁻⁴), grown overnight, then diluted to OD600 0.01 in low iron media, incubated at 30°C for 5–6 hours, and harvested at OD600 0.5–0.6. Transcription factor gene deletion. Genes positively regulated (1864):
AAF1, AAH1, AAT1, AAT21, ABG1, ACE2, ACF2, ACT1, ADA2, ADAEC, ADE1, ADH1, ADH2, ADH4, ADH5, ADP1, ADR1, AFG1, AGT1, AGA1, AGC1, AGM1, AGO1, AGP2, AHP1,
AHP2, AKR1, ALG1, ALG11, ALG5, ALG6, ALG7, ALG8, ALS2, ALS4, ALS7, AMN1, AMS1, ANP1, APC1, APE3, APL4, APR1, APT1, AQY1, ARA1, ARC15, ARC18, ARC35, ARC40,
ARE2, ARF1, ARF2, ARF3, ARL3, ARO9, ARP1, ARP3, ARP4, ARP8, ARP9, ASC1, ASE1, ASH1, ASH2, ASR1, ASR2, ATC1, ATG1, ATG9, ATO9, ATP16, ATS1, ATX1, AUR1,
AUT7, AVT4, AVT7, AXL1, AXL2, AYR2, BAT21, BBC1, BCR1, BCY1, BDF1, BEM3, BFA1, BIG1, BMH1, BMT1, BMT3, BMT4, BMT5, BMT7, BMT8, BMT9, BPH1, BRE1, BRN1,
BRO1, BUB1, BUB2, BUD14, BUD2, BUD5, BUR2, C1_00190C_A, C1_00210C_A, C1_00310W_A, NAA25, C1_00410C_A, C1_00420W_A, ATG18, C1_00520W_A, C1_00530C_A, C1_00580W_A, C1_00760W_A, C1_00810W_A, TRI1, KRP1, C1_01080W_A, GAC1, C1_01220C_A, C1_01250W_A,
C1_01290C_A, C1_01360C_A, HOT1, C1_01460W_A, C1_01490W_A, C1_01510W_A, C1_01620C_A, C1_01890C_A, C1_01930W_A, C1_01950C_A, C1_02060W_A, C1_02100W_A, C1_02160W_A, ATG5, C1_02210W_A, C1_02220C_A, C1_02410C_A, C1_02470W_A, MNN44, PMP5, C1_02740C_A, RSC2, C1_02800W_A, C1_02900C_A, C1_02960C_A,
C1_02970W_A, TCB3, C1_03120W_A, C1_03150C_A, C1_03180W_A, C1_03240W_A, ARP7, C1_03400W_A, C1_03410W_A, C1_03430W_A, SIP3, C1_03460C_A, C1_03470C_A, C1_03490W_A, C1_03720C_A, C1_03750W_A, IFD1, C1_04110W_A, C1_04150C_A, C1_04180W_A, C1_04200C_A, C1_04280C_A, C1_04340C_A, C1_04350C_A, C1_04460C_A,
C1_04470C_A, C1_04560W_A, C1_04580C_A, C1_04700C_A, C1_04840C_A, C1_04860W_A, C1_04930C_A, C1_04940C_A, C1_05120W_A, C1_05160C_A, C1_05200C_A, C1_05280W_A, C1_05320C_A, C1_05370C_A, C1_05390C_A, C1_05420W_A, C1_05440C_A, C1_05540C_A, C1_05670W_A, C1_05690C_A, C1_05740C_A, RSC9, C1_05930C_A, SKY1, C1_06250W_A,
C1_06270W_A, C1_06320W_A, C1_06350W_A, C1_06380C_A, C1_06480C_A, C1_06500W_A, C1_06630W_A, C1_06660W_A, C1_06700W_A, C1_06920C_A, C1_06970C_A, C1_07010W_A, RTT102, C1_07100C_A, C1_07340W_A, C1_07360W_A, C1_07440W_A, C1_07490C_A, C1_07590C_A, C1_07810C_A, C1_07860W_A, C1_07980C_A, C1_07990C_A, C1_08150C_A, SFH1,
OSH2, C1_08340C_A, C1_08390C_A, C1_08440C_A, C1_08530W_A, PRP11, C1_08700W_A, C1_08730W_A, C1_08770W_A, C1_08800W_A, C1_08860C_A, C1_08900W_A, C1_09000W_A, C1_09070W_A, C1_09110W_A, C1_09220W_A, C1_09280W_A, C1_09300C_A, C1_09310C_A, C1_09340C_A, EFR3, C1_09430W_A, C1_09470C_A, C1_09520C_A, C1_09610W_A,
C1_09650W_A, C1_09810W_A, C1_09910C_A, C1_09950C_A, C1_10060C_A, C1_10090C_A, C1_10120C_A, C1_10140C_A, C1_10170W_A, C1_10240C_A, C1_10280C_A, C1_10320W_A, C1_10330C_A, C1_10340W_A, C1_10350C_A, C1_10410W_A, C1_10420C_A, GPC1, C1_10540C_A, C1_10580C_A, TCB1, C1_10690W_A, C1_10710C_A, C1_10820C_A, C1_10890C_A,
C1_10920W_A, C1_11140W_A, C1_11200W_A, C1_11250W_A, C1_11270W_A, C1_11300C_A, C1_11600W_A, C1_11610C_A, C1_11620W_A, C1_11670W_A, C1_11720W_A, C1_11730W_A, C1_11890W_A, C1_11930W_A, C1_11940C_A, C1_11950W_A, CWP419, C1_12140W_A, C1_12400C_A, C1_12430W_A, C1_12530C_A, C1_12660W_A, C1_12670C_A, C1_12800W_A, C1_12830C_A,
C1_12880C_A, C1_12920C_A, C1_13180W_A, C1_13240W_A, C1_13250W_A, C1_13260W_A, C1_13270W_A, C1_13280C_A, CGA1, C1_13330C_A, C1_13390W_A, C1_13490C_A, C1_13690C_A, C1_13810W_A, C1_13820C_A, SMF13, ATG12, C1_14020W_A, C1_14060W_A, C1_14200W_A, RSC8, C1_14250C_A, C1_14630C_A, CIS301, C2_00180C_A,
C2_00270C_A, C2_00420W_A, C2_00490W_A, C2_00510W_A, RSC58, C2_00630C_A, C2_00650W_A, C2_00690W_A, C2_00740C_A, C2_00790C_A, RSC4, C2_00860C_A, C2_00870W_A, C2_01340W_A, ENT2, C2_01420C_A, C2_01440C_A, C2_01540W_A, C2_01730W_A, C2_01750C_A, C2_01870C_A, C2_01910W_A, C2_01960C_A, C2_02000W_A, C2_02050C_A,
C2_02110C_A, ZRT3, C2_02190C_A, C2_02260W_A, C2_02390W_A, C2_02410W_A, VAM6, C2_02490C_A, SDH8, C2_02660W_A, C2_02800W_A, C2_02840C_A, C2_03020C_A, C2_03170W_A, C2_03210W_A, C2_03260W_A, C2_03340W_A, C2_03360W_A, C2_03570C_A, MNN42, C2_03760C_A, C2_03780C_A, C2_03800C_A, C2_03890W_A, C2_03900C_A,
SNF6, C2_04100W_A, C2_04130W_A, C2_04340C_A, C2_04500W_A, C2_04620W_A, C2_04730W_A, C2_04750W_A, C2_05060C_A, C2_05290C_A, C2_05330C_A, C2_05380W_A, C2_05530C_A, C2_05580W_A, C2_05640W_A, C2_05850C_A, C2_06280C_A, C2_06320W_A, C2_06430C_A, C2_06740W_A, C2_06760C_A, C2_06770W_A, C2_06920C_A, HSH49, SNF12,
C2_07140W_A, C2_07180W_A, C2_07200W_A, C2_07270W_A, C2_07290W_A, C2_07370W_A, C2_07390C_A, C2_07440C_A, C2_07630C_A, C2_07640W_A, C2_07650C_A, C2_07690W_A, C2_07740W_A, C2_07760W_A, C2_07790C_A, C2_08020C_A, C2_08090W_A, C2_08160C_A, C2_08200W_A, C2_08320C_A, C2_08380C_A, C2_08390W_A, C2_08450W_A, C2_08460C_A, C2_08690C_A,
C2_08830W_A, C2_08920W_A, C2_08960C_A, C2_09000C_A, C2_09050C_A, C2_09100C_A, C2_09280C_A, C2_09420W_A, RHA1, C2_09570C_A, C2_09590C_A, C2_09610W_A, C2_09680W_A, C2_09690C_A, C2_09710C_A, C2_09780C_A, C2_09820W_A, C2_09960W_A, C2_09970C_A, C2_09980W_A, C2_10010C_A, C2_10050W_A, ECS1, C2_10200W_A, MET32,
C2_10300C_A, C2_10460C_A, C2_10470C_A, MIG2, C2_10630W_A, C2_10680W_A, C2_10720C_A, C2_10810W_A, C2_10860C_A, C3_00030C_A, C3_00170C_A, C3_00190W_A, C3_00210C_A, C3_00380C_A, C3_00470W_A, C3_00530C_A, C3_00570C_A, C3_00730W_A, EIS1, C3_00890C_A, C3_01020W_A, C3_01100W_A, C3_01130C_A, C3_01140W_A, C3_01190C_A,
C3_01210C_A, C3_01220W_A, C3_01260C_A, C3_01280W_A, C3_01440C_A, C3_01540W_A, C3_01590W_A, C3_01620W_A, C3_01670W_A, C3_01690W_A, C3_01720C_A, C3_01820W_A, PAL1, C3_01940C_A, C3_02020W_A, C3_02080W_A, C3_02120W_A, C3_02140C_A, C3_02360C_A, STH1, YSY6, C3_02570W_A, C3_02630C_A, C3_02660W_A, C3_02690C_A,
C3_02710W_A, C3_02770C_A, C3_02890C_A, C3_02920W_A, BET5, C3_03080W_A, C3_03110W_A, C3_03160C_A, C3_03230C_A, DNF1, C3_03380W_A, C3_03410C_A, C3_03510C_A, C3_03530W_A, C3_03670W_A, C3_03680W_A, C3_03690W_A, C3_04230W_A, C3_04310C_A, C3_04410C_A, C3_04420W_A, C3_04450C_A, C3_04540C_A, C3_04590W_A, C3_04650W_A,
C3_04690C_A, C3_04720C_A, C3_04780C_A, C3_04840C_A, C3_05060W_A, C3_05250C_A, C3_05290C_A, C3_05300C_A, C3_05320W_A, C3_05360C_A, C3_05380W_A, C3_05400C_A, RTK1, C3_05450C_A, C3_05550C_A, C3_05680W_A, C3_05800W_A, C3_05880C_A, C3_05900W_A, HAL3, C3_06040W_A, C3_06150W_A, C3_06280W_A, C3_06290W_A, C3_06350W_A,
C3_06410C_A, C3_06420C_A, C3_06520C_A, C3_06560W_A, C3_06670C_A, C3_06700C_A, C3_06710W_A, C3_06730W_A, C3_06750W_A, TAF12, IML3, C3_06920W_A, C3_06990W_A, C3_07030C_A, C3_07070C_A, C3_07100C_A, C3_07110W_A, C3_07120W_A, C3_07140C_A, C3_07170C_A, DRS2, C3_07370W_A, C3_07450C_A, C3_07460W_A, EVP1,
PRP19, C3_07540C_A, HIR3, C3_07760C_A, VMA6, C4_00030C_A, C4_00050W_A, C4_00170W_A, C4_00210W_A, C4_00410W_A, C4_00420C_A, C4_00460C_A, C4_00580W_A, C4_00680W_A, C4_00800W_A, C4_00910C_A, C4_00950C_A, C4_01020C_A, C4_01230C_A, C4_01340W_A, C4_01420W_A, C4_01460C_A, C4_01470W_A, C4_01510W_A, C4_01560C_A,
C4_01830C_A, GPI14, C4_02160C_A, C4_02330C_A, C4_02340W_A, C4_02400C_A, C4_02460W_A, C4_02510W_A, C4_02570C_A, C4_02620C_A, C4_02690W_A, C4_02720C_A, C4_03000C_A, C4_03050C_A, C4_03150W_A, C4_03170W_A, C4_03190W_A, AIF1, C4_03370C_A, C4_03580W_A, C4_03710C_A, C4_03810W_A, C4_03850W_A, C4_03990C_A, C4_04140W_A,
C4_04190C_A, C4_04200C_A, C4_04230W_A, C4_04250W_A, C4_04510W_A, C4_04620C_A, C4_04760C_A, C4_04860W_A, C4_04870C_A, C4_04950W_A, C4_04980W_A, C4_04990C_A, C4_05000W_A, C4_05080C_A, C4_05340W_A, C4_05440C_A, C4_05590W_A, SEG1, C4_05730W_A, C4_05800C_A, C4_05980C_A, C4_06240W_A, C4_06370C_A, C4_06440C_A, C4_06470W_A,
C4_06620C_A, C4_06660W_A, C4_06770W_A, RVB1, C4_06810C_A, C4_06840W_A, MNN46, C4_07080C_A, C4_07130W_A, C4_07200C_A, C4_07260W_A, C5_00080C_A, C5_00100C_A, C5_00330C_A, EIP1, C5_00380W_A, C5_00390C_A, C5_00400C_A, C5_00760W_A, C5_00800C_A, C5_00840W_A, C5_01090C_A, C5_01110W_A, C5_01170W_A, C5_01220W_A,
C5_01230C_A, C5_01260W_A, C5_01410C_A, C5_01420W_A, C5_01440C_A, C5_01470C_A, C5_01530C_A, C5_01560C_A, C5_01590W_A, INP54, C5_01930W_A, C5_02110W_A, C5_02200W_A, C5_02350C_A, C5_02390C_A, C5_02560C_A, C5_02620C_A, C5_02640W_A, C5_02680W_A, C5_02690W_A, C5_02730C_A, HIR2, C5_02780W_A, C5_02800C_A, C5_03000C_A,
C5_03120W_A, C5_03150W_A, C5_03170C_A, C5_03210C_A, C5_03370C_A, C5_03470C_A, C5_03480C_A, C5_03510C_A, C5_03550W_A, C5_03570W_A, C5_03710C_A, C5_03740W_A, CSU52, C5_03940C_A, C5_03950W_A, C5_03960W_A, C5_04120C_A, C5_04260W_A, C5_04360C_A, C5_04410C_A, C5_04470C_A, C5_04540C_A, SPT4, C5_04860C_A, C5_04960W_A,
C5_05020C_A, C5_05070W_A, C5_05200C_A, C5_05350W_A, C6_00090W_A, RHT1, C6_00240C_A, C6_00250W_A, C6_00260W_A, C6_00290W_A, C6_00310W_A, C6_00400C_A, C6_00660C_A, C6_00770C_A, C6_00800C_A, GPX31, C6_00890W_A, C6_00930C_A, C6_00940C_A, C6_00980C_A, C6_01200W_A, C6_01210W_A, C6_01220C_A, C6_01380C_A, C6_01450C_A,
C6_01460C_A, C6_01480W_A, C6_01550C_A, C6_01560W_A, C6_01620W_A, GBU1, C6_01750C_A, C6_01780C_A, C6_01850W_A, C6_01880W_A, C6_02020C_A, C6_02030C_A, C6_02190C_A, C6_02280W_A, C6_02330W_A, C6_02490C_A, C6_02560W_A, VPS9, C6_02650C_A, C6_02760W_A, C6_02810C_A, C6_02930W_A, C6_02940C_A, C6_02990W_A, C6_03040C_A,
C6_03050C_A, C6_03180C_A, C6_03290W_A, C6_03320W_A, C6_03360C_A, C6_03420W_A, C6_03470W_A, CCZ1, C6_03590C_A, PHO80, C6_03990C_A, C6_04100W_A, C6_04110W_A, C6_04120C_A, C6_04140C_A, C6_04150W_A, C6_04190C_A, C6_04280W_A, C6_04340W_A, C6_04370W_A, C6_04420W_A, C6_04480C_A, C6_04560W_A, C7_00070C_A, C7_00150W_A,
C7_00190W_A, C7_00220W_A, C7_00230W_A, C7_00260C_A, C7_00350C_A, C7_00410C_A, C7_00420C_A, C7_00490C_A, C7_00610C_A, C7_00790W_A, C7_00850W_A, C7_00910C_A, KEX1, MSC3, C7_01100C_A, C7_01230C_A, C7_01320W_A, C7_01390W_A, C7_01400C_A, SPC72, C7_01490W_A, C7_01500W_A, C7_01670W_A, C7_01680C_A, C7_01710W_A,
C7_01720W_A, NSL1, C7_01910C_A, C7_01940C_A, C7_01950W_A, C7_02220C_A, C7_02290W_A, C7_02420C_A, C7_02450W_A, C7_02540W_A, C7_02630W_A, C7_02670W_A, C7_03030W_A, C7_03040W_A, C7_03050W_A, C7_03140W_A, C7_03160W_A, C7_03260C_A, C7_03280C_A, C7_03370C_A, C7_03410C_A, C7_03500W_A, C7_03590C_A, C7_03620C_A, C7_03730C_A,
C7_03800W_A, C7_03820C_A, C7_03830C_A, C7_03840W_A, C7_03860W_A, C7_04080C_A, ENV7, C7_04160W_A, C7_04280C_A, CAC2, CAM1, CAN1, CAP4, CAR1, CAR2, CBF1, CBK1, CCE1, CCN1, CCR4, CDC10, CDC11, CDC14, CDC20, CDC21,
CDC27, CDC28, CDC46, CDC5, CDC50, CDC54, CDC6, CDH1, CDR4, CEF1, CEK1, CGT1, CHC1, CHL4, CHO1, CHS1, CHS4, CHS7, CHS8, CHT1, CHT2, CHT3, CIRT4B, CIS2, CKA1,
CKB2, CLA4, CLB2, CLB4, CMD1, CMK1, CMK2, COF1, COG4, COI1, CPA2, CPH2, CPP1, CPY1, CRC1, CRH11, CRK1, CRL1, CRM1, CRZ1, CR_00060C_A, CR_00130C_A, NGS1, CR_00310C_A, CR_00350W_A,
CR_00380W_A, VHR1, CR_00690C_A, CR_00700W_A, CR_00750C_A, CR_00880W_A, CR_00990W_A, CR_01070W_A, CR_01080W_A, TAF10, CR_01260W_A, CR_01280C_A, CR_01320C_A, NNF1, CR_01420W_A, CR_01490C_A, CR_01670W_A, CR_01820W_A, CR_02120C_A, FRK1, CR_02260C_A, CR_02340W_A, CR_02390W_A, CR_02460W_A, CR_02500W_A,
CR_02510W_A, CR_02670C_A, CR_02680W_A, CR_02800C_A, CR_02930W_A, CR_02960W_A, CR_02970C_A, CR_03020C_A, CR_03130W_A, CR_03180W_A, CR_03220C_A, VHT1, CR_03340C_A, CR_03410W_A, CR_03470W_A, CR_03540W_A, CR_03600C_A, CR_03690W_A, CR_03700C_A, CR_03710C_A, CR_03730C_A, TAF12L, CR_03960C_A, CR_04020C_A, CR_04220C_A,
CR_04330W_A, CR_04450C_A, CR_04560C_A, CR_04730W_A, CR_04760C_A, CR_04770C_A, CR_04850C_A, CR_04880W_A, CR_04940W_A, CR_05030W_A, CR_05210W_A, CR_05310W_A, CR_05540C_A, CR_05680C_A, CR_05700C_A, CR_05750W_A, CR_05760C_A, CR_05770W_A, CR_05840W_A, CR_05900W_A, CR_06010W_A, CR_06020W_A, CR_06060W_A, CR_06070W_A, CR_06140W_A,
CR_06170W_A, CR_06230W_A, CR_06310W_A, CR_06320C_A, CR_06380C_A, CR_06450W_A, HRD1, CR_06520C_A, CR_06570C_A, CR_06580W_A, ICE2, SPC97, CR_06780W_A, CR_06850C_A, CR_06920W_A, CR_07110C_A, CR_07120C_A, CR_07140C_A, CR_07170W_A, CR_07220C_A, CR_07250C_A, CR_07340C_A, CR_07460C_A, CR_07470W_A, CR_07500W_A,
FUN30, CR_07850W_A, CR_07920W_A, CR_08300C_A, CR_08310C_A, CR_08440W_A, CR_08450C_A, CR_08580C_A, CR_08650C_A, CR_08710W_A, CR_08720W_A, CR_08920W_A, CR_08930C_A, SLP3, CR_09010C_A, CR_09050C_A, CR_09070C_A, CR_09100C_A, CR_09140C_A, CR_09150W_A, CR_09190C_A, UBC7, CR_09410W_A, CR_09440C_A, STU2,
CR_09610C_A, CR_09670C_A, CR_09700W_A, CR_09840C_A, CR_10020C_A, CR_10040W_A, CR_10060W_A, CR_10170C_A, CR_10310W_A, CR_10390W_A, CR_10500C_A, BPL1, CR_10630W_A, CR_10730C_A, CSM1, CR_10800C_A, CSA1, CSA2, CSC25, CSE4, CSH1, CSP37, CSR1, CST20, CTA7,
CTA8, CTA9, CTF5, CTM1, CTP1, CTR2, CUP5, CUP9, CWC22, CWH41, CWH43, CWH8, CWT1, CYK3, CZF1, DAD1, DAD3, DAD4, DAG7, DAL81, DAM1, DAP2, DBF2, DBF4, DCG1,
DCK1, DCW1, DES1, DFG16, DFG5, DLD2, DOT1, DOT5, DPB2, DPM1, DPM2, DPP1, DPP2, DPP3, DQD1, DSE1, DUN1, DUO1, DUT1, DYN1, EBP7, ECI1, ECM14, ECM21, ECM22,
ECM3, ECM331, ECM38, ECM39, ECM4, ECM42, ECM7, EFB1, EFG1, EHT1, EIF4E, EMP24, EMP46, EMP70, ENA2, ENG1, EPL1, ERD1, ERG2, ERG24, ERG251, ERG26, ERG3, ERG5, ERG7,
ERG9, ERP5, ERV25, ERV29, ERV46, ESC4, ESP1, ETR1, EXO70, EXO84, FAA2, FAB1, FAD1, FAV2, FAV3, FBA1, FBP1, FCR1, FCR3, FCY2, FEN1, FEN12, FGR13, FGR17, FGR22,
FGR29, FGR32, FGR34, FGR41, FGR50, FGR6-1, FGR6-10, FGR6-3, FGR6-4, FHL1, FLC2, FLC3, FLO8, FLU1, FMP27, FMP45, FRE9, FRP1, FRP2, FRP6, FTH1, FUM11, FUN31, GAC2, GAD1,
GAL1, GAL10, GAL7, GAP2, GAP4, GAT1, GCA1, GCF1, GCN2, GCY1, GDB1, GDE1, GDI1, GDS1, GGA2, GIN1, GIN4, GIS2, GIT3, GLC3, GLC7, GLE2, GLK1, GLK4, GLN3,
GLO3, GLX3, GOR1, GPA2, GPH1, GPI1, GPI13, GPI8, GPM1, GPM2, GRP2, GRR1, GSL2, GST2, GSY1, GUK1, GYP2, GYP8, HAL9, HAP2, HAP3, HAP43, HAP5, HAT1, HAT2,
